CAP-Gly domain-containing linker protein 3/4
KEGG ortholog K10423
Symbol: CLIP3_4

Functional classification
* KEGG Orthology (KO) > Brite Hierarchies > Protein families: signaling and cellular processes > Cytoskeleton proteins
* Cytoskeleton proteins > Eukaryotic cytoskeleton proteins > Microtubules > Tubulin-binding proteins > Cytoplasmic linker proteins (CLIPs)

Genes in model organisms
* Homo sapiens (human): CLIP3, CLIP4
* Mus musculus (house mouse): Clip3, Clip4
* Rattus norvegicus (rat): Clip4, Clip3
* Danio rerio (zebrafish): clip3

References
* Ding J and Du K. ClipR-59 interacts with Akt and regulates Akt cellular compartmentalization. Mol Cell Biol 29:1459-71 (2009) PMID:19139280
